# Adrb1-Pde4d3 complex
Organism: Mus musculus
Source: CORUM 5.0

Subunits:
1. Adrb1
2. Pde4d